A compound

Properties:
Formula: C15H10O2
Exact mass: 222.0681
Mol weight: 222.24

Classification:
Lipids > PK  Polyketides > PK12 Flavonoids > PK1211 Flavones and Flavonols
Phytochemical compounds > Flavonoids > Flavonoids > Flavones

The compound described above: Flavone
KEGG compound C10043
Also called: 2-Phenyl-4-benzopyron; 2-Phenyl-4-chromone

Comment:
Flavone (generic)

Cross-references:
CAS: 525-82-6
PubChem: 12229
LIPIDMAPS: LMPK12110097
KNApSAcK: C00001040
PDB-CCD: FLN[PDBj]
NIKKAJI: J53.111A
